Flesinoxan
Type: chemical
Organism: Homo sapiens
Identifier: CID:57347

Targets:
- Flesinoxan (chemical) up-regulates the activity of HTR1A by chemical activation. PMID 9760039